MNXR135190: D-Aldose:NAD+ 1-oxidoreductase

Reaction: NADH + D-glucono-1,5-lactone + H(+) = D-Aldose + NAD(+)
Mass and charge balanced.
Compounds:
- NADH (MNXM10; chebi:57945), C21H27N7O14P2, charge -2, SMILES NC(=O)C1=CN([C@@H]2O[C@H](COP(=O)([O-])OP(=O)([O-])OC[C@H]3O[C@@H](N4C=NC5=C4N=CN=C5N)[C@H](O)[C@@H]3O)[C@@H](O)[C@H]2O)C=CC1
- D-glucono-1,5-lactone (MNXM1369177; chebi:16217), C6H10O6, charge 0, SMILES O=C1O[C@H](CO)[C@@H](O)[C@H](O)[C@H]1O
- H(+) (MNXM1; mnx:PROTON), H, charge 1, SMILES [H+]
- D-Aldose (MNXM48382; keggC:C00737), C6H12O6, charge 0, SMILES OC[C@H]1OC(O)C(O)C(O)C1O
- NAD(+) (MNXM8; chebi:57540), C21H26N7O14P2, charge -1, SMILES NC(=O)C1=CC=C[N+]([C@@H]2O[C@H](COP(=O)([O-])OP(=O)([O-])OC[C@H]3O[C@@H](N4C=NC5=C4N=CN=C5N)[C@H](O)[C@@H]3O)[C@@H](O)[C@H]2O)=C1
EC numbers: 1.1.1.121 (aldose 1-dehydrogenase (NAD(+)))

The same reaction in each source database:
- ModelSEED rxn06263 (D-Aldose:NAD+ 1-oxidoreductase; R02847): NAD + D-Aldose = NADH + H+ + Gluconolactone
- ModelSEED rxn19125 (aldose 1-dehydrogenase; ALDOSE-1-DEHYDROGENASE-RXN.c; D-aldose:NAD+ 1-oxidoreductase; aldose dehydrogenase; dehydrogenase, D-aldohexose): NAD + D-Aldoses = NADH + H+ + D-Aldonolactones
